MNXR179363: IMP-DEHYDROG-RXN

Reaction: NADH (MNXM10) + XMP (MNXM1104385) = IMP (MNXM1101868) + NAD(+) (MNXM8)
Not balanced or not checked.
Compounds:
- NADH (MNXM10; chebi:57945), C21H27N7O14P2, charge -2, SMILES NC(=O)C1=CN([C@@H]2O[C@H](COP(=O)([O-])OP(=O)([O-])OC[C@H]3O[C@@H](N4C=NC5=C4N=CN=C5N)[C@H](O)[C@@H]3O)[C@@H](O)[C@H]2O)C=CC1
- XMP (MNXM1104385; chebi:57464), C10H11N4O9P, charge -2, SMILES O=C1NC(=O)C2=C(N1)N([C@@H]1O[C@H](COP(=O)([O-])[O-])[C@@H](O)[C@H]1O)C=N2
- IMP (MNXM1101868; chebi:58053), C10H11N4O8P, charge -2, SMILES O=C1NC=NC2=C1N=CN2[C@@H]1O[C@H](COP(=O)([O-])[O-])[C@@H](O)[C@H]1O
- NAD(+) (MNXM8; chebi:57540), C21H26N7O14P2, charge -1, SMILES NC(=O)C1=CC=C[N+]([C@@H]2O[C@H](COP(=O)([O-])OP(=O)([O-])OC[C@H]3O[C@@H](N4C=NC5=C4N=CN=C5N)[C@H](O)[C@@H]3O)[C@@H](O)[C@H]2O)=C1

The same reaction in each source database:
- ModelSEED rxn30709 (IMP-DEHYDROG-RXN; reac_442): NAD + IMP = NADH + XMP
